Text mining of the figure suggests these Homo sapiens genes: CCND1, SOX3, SOX4, SOX9, SOX13
Text mining of the figure suggests these Mus musculus genes: Ccnd1, Sox3, Sox4, Sox9, Sox13

Caption: A possible mechanism implicated in tamoxifen resistance in the TAMR cell line model. While tamoxifen competitively binds with estrogen receptor (ER) and prevents binding between estradiol and ER, thereby blocking estrogen mitogenetic activity, CCND1 (cyclin D1) expression remains high due to direct activation mediated by SOX2 and/or by the Wnt/β-catenin pathway through attenuation of the suppression effect of other SOX gene family members on this pathway. Transforming growth factor beta (TGFβ) and Notch pathways are also implicated in activation of CCND1 (cyclin D1). Cyclin D1 interacts with pocket proteins (Rb, P105 and P130) and abrogates their suppressive effect on E2F. Finally, activated E2F accomplishes G1/S transition. By this mechanism, the cancer cells may bypass the blocked estrogen-mediated mitogenesis and maintain proliferation.
Paper: Integrative analyses of gene expression and DNA methylation profiles in breast cancer cell line models of tamoxifen-resistance indicate a potential role of cells with stem-like properties. Xue Lin, et al. Breast Cancer Res. 2013;15(6):R119-R119. PMC4057522, F8
Pathway figure: Possible mechanism implicated in tamoxifen resistance in the TAMR cell line model
